Pathway figure: Hypothetical pathway of MCL PHA biosynthesis of PHA polymerase- and ′thioesterase I-containing E
Paper: Production of Medium-Chain-Length Poly(3-Hydroxyalkanoates) from Gluconate by Recombinant Escherichia coli. Stefan Klinke, et al. Appl Environ Microbiol. 1999 Feb;65(2):540-548. PMC91059, F4
Automatic matches of the figure's words to Homo sapiens gene names (unchecked): NDUFAB1

Caption: Hypothetical pathway of MCL PHA biosynthesis of PHA polymerase- and ′thioesterase I-containing E. coli JMU193 grown on gluconate. Gluconate is degraded via the central carbohydrate metabolism (indicated by triple arrows), leading to acetyl-CoA. Via four conversions of the fatty acid synthesis pathway, acetyl-CoA is metabolized to acyl-ACP; acetyl-ACP, transferred from acyl-CoA, and malonyl-ACP are coupled to give 3-ketoacyl-ACP by the β-ketoacyl-ACP synthase (step 1). 3-ketoacyl-ACP is converted to (R)-3-hydroxyacyl-ACP by the β-ketoacyl-ACP reductase (step 2). The β-hydroxyacyl-ACP dehydrase (step 3) yields 2-trans-enoyl-ACP, which is metabolized by enoyl-ACP reductase (step 4) to acyl-ACP. Acyl-ACP is hydrolyzed by the ′thioesterase I (step 5), resulting in the corresponding fatty acid, which is activated by acyl-CoA synthase (step 6) to the corresponding acyl-CoA. Acyl-CoA is degraded in the β-oxidation cycle, resulting in 2-trans-enoyl-CoA by the acyl-CoA dehydrogenase (step 7) and yielding (S)-3-hydroxyacyl-CoA by the action of the enoyl-CoA hydratase (step 8). Because of the fadB mutation of E. coli JMU193 (indicated by double sticks), these latter intermediates accumulate and can be transferred by either an isomerase (step 9) or (R)-specific hydratase (step 10) into (R)-3-hydroxyacyl-CoA, which is converted by the PHA polymerase (step 11) into PHA. Reactions enclosed in ellipsoids are carried out by genes which were introduced into E. coli JMU193 encoding the ′thioesterase I and PhaC1 and PhaC2 proteins. Question marks indicate uncertainties about the actual pathway according to data from Pseudomonas.
